Reaction: mTOR_Raptor + FKBP38 <-> mTOR_Raptor_FKBP38 (SABIO-RK)

Homo sapiens: enzyme, FKBP8 (Q14318), MTOR (P42345), RPTOR (Q8N122), MTOR (P42345), RPTOR (Q8N122), FKBP8 (Q14318). Source: Quantification of the effect of amino acids on an integrated mTOR and insulin signaling pathway (PMID 19756306).
  - mTOR_Raptor + FKBP38 => mTOR_Raptor_FKBP38